Aminated-Amine-Donors (cpd22368) in ModelSEED biochemistry

formula H3NR, charge 1; SMILES *[NH3+]

Synonyms: an aminated amino group acceptor; an aminated amino group donor

MetaCyc Aminated-Amine-Donors

Formed in:
- Cadaverine + Deaminated-Amine-Donors <=> H2O + H+ + Piperideine + Aminated-Amine-Donors (rxn21158, EC 2.6.1.-)
- Pyridoxamine phosphate + Deaminated-Amine-Donors <=> Pyridoxal phosphate + H+ + Aminated-Amine-Donors (rxn41937)
- GSH + Deaminated-Amine-Donors <=> H+ + Aminated-Amine-Donors + N-(4-oxoglutaryl)-L-cysteinylglycine (rxn44892)
- L-Arginine + Deaminated-Amine-Donors <=> H+ + 2-Oxo-5-guanidinopentanoate + Aminated-Amine-Donors (rxn47729)
Consumed in:
- H+ + 4-(Hydroxyphosphinyl)-2-oxobutyric acid + Aminated-Amine-Donors <=> Demethylphosphinothricin + Deaminated-Amine-Donors (rxn21145, EC 2.6.1.-)
- H+ + 5-Guanidino-3-methyl-2-oxopentanoate + Aminated-Amine-Donors <=> 3-methylarginine + Deaminated-Amine-Donors (rxn21841, EC 2.6.1.-)
- H+ + Aminated-Amine-Donors + 3-[(1S)-cyclohex-3-en-1-yl)]-2-oxopropanoate <=> L-3-cyclohex-2'-enylalanine + Deaminated-Amine-Donors (rxn22081, EC 2.6.1.-)
- H+ + Phosphonoacetaldehyde + Aminated-Amine-Donors <=> Ciliatine + Deaminated-Amine-Donors (rxn22969)
- 2-Oxoglutarate + H+ + Aminated-Amine-Donors <=> L-Glutamate + Deaminated-Amine-Donors (rxn23242, EC 2.6.1.-)
- H+ + Vanillin + Aminated-Amine-Donors <=> Vanillylamine + Deaminated-Amine-Donors (rxn25237, EC 2.6.1.-)
- H+ + 2-Oxobutyrate + Aminated-Amine-Donors <=> 2-Aminobutyrate + Deaminated-Amine-Donors (rxn26139, EC 2.6.1.-)
- H+ + 4-Dedimethylamino-4-oxo-anhydrotetracycline + Aminated-Amine-Donors <=> 4-Dedimethyl-6-dehydro-anhydrotetracycline + Deaminated-Amine-Donors (rxn42948, EC 2.6.1.M2)
- H+ + Aminated-Amine-Donors + 2-(2-methylidenecyclopropyl)-2-oxoacetate <=> alpha-(Methylenecyclopropyl)glycine + Deaminated-Amine-Donors (rxn44271)
- H+ + 2-Oxo-4-phosphonobutanoate + Aminated-Amine-Donors <=> 2-amino-4-phosphonobutanoate + Deaminated-Amine-Donors (rxn44783)
- H+ + Aminated-Amine-Donors + cytosyl-4'-dehydro-beta-D-glucuronate <=> Deaminated-Amine-Donors + cytosyl-4'-amino-beta-D-glucuronate (rxn47588)
- H+ + Aminated-Amine-Donors + GDP-3-dehydro-6-deoxy-alpha-D-mannose <=> Deaminated-Amine-Donors + GDP-mycosamine (rxn48567)
- H+ + Aminated-Amine-Donors + furostanol-26-aldehyde <=> Deaminated-Amine-Donors + 26-amino-furostanol (rxn58950)
- H+ + 2-Oxobutyrate + Aminated-Amine-Donors <=> (S)-2-Aminobutanoate + Deaminated-Amine-Donors (rxn59315)
- Aminated-Amine-Donors + 3-(methylamino)-2-oxopropanoate <=> 3-Methylamino-L-alanine + Deaminated-Amine-Donors (rxn59939)